Candidate Homo sapiens genes, from OCR of the figure and alias matching: IL10, SFTPD, SFTPA1, TNF, IL4, MBL2, IL18

Caption: (A) Upon entry into the alveolar space, resident neutrophils and macrophages are essential in the recognition and effective removal of A. fumigatus. (B) In the event that A. fumigatus evades removal, it can germinate into a filamentous hyphal form, which causes damage to the lung epithelium and vasculature. This leads to the leakage of serum mannose-binding lectin (MBL) into the alveolar space where it interacts with A. fumigatus. It has been demonstrated in vivo that MBL is capable of modulating inflammatory cytokine production, enhancing phagocytosis, fungal killing, and survival. Moreover, MBL activates the lectin complement pathway. (C and D) The surfactant proteins (SP)-A and –D are both secreted directly into the alveolar space by type II epithelial cells. SP-A can predominantly be found within the pulmonary surfactant, whereas most of the SP-D can be found within the bronchoalveolar lavage fluid (BAL). As for MBL, SP-A and SP-D have been demonstrated to modulate cytokines, increase phagocytosis, and reduce fungal burden in vivo. However, SP-A appeared to be detrimental to survival following A. fumigatus infection, and neither are capable of activating complement. (E) H-ficolin is the most abundant ficolin in the serum, but it is also produced directly into the alveolar space by type II epithelial and bronchial cells. H-ficolin is capable of activating the lectin complement pathway on A. fumigatus conidia, and H-ficolin opsonised conidia promote the secretion of IL-8 from type II epithelial cells. However, the interactions of H-ficolin opsonised A. fumigatus with other cells of the immune system (neutrophils and macrophages) or in vivo (H-ficolin is a pseudogene in rodents) is unknown. (F) L-ficolin is found circulating in the serum but can enter the alveolar space following fungal infection. L-ficolin opsonisation has been demonstrated to lead to a reduction in inflammatory cytokine production by neutrophils and macrophages, promote IL-8 production by type II epithelial cells, increase host–fungal interactions, and activate the lectin pathway of complement. However, the in vivo function of this protein is still unknown.
Paper: A Sweet Response to a Sour Situation: The Role of Soluble Pattern Recognition Receptors in the Innate Immune Response to Invasive Aspergillus fumigatus Infections. Stefan Bidula, et al. PLoS Pathog. 2016 Jul;12(7):e1005637. PMC4945084, F1
Pathway figure: A Sweet Response to a Sour Situation: The Role of Soluble Pattern Recognition Receptors in the Innate Immune Response to Invasive Aspergillus fumigatus Infections
